Pathway: dimethylallyl diphosphate biosynthesis
Organism: Mannheimia succiniciproducens (strain KCTC 0769BP / MBEL55E)

Class: Isoprenoid biosynthesis

Sub-pathway: dimethylallyl diphosphate from (2E)-4-hydroxy-3-methylbutenyl diphosphate
Step 1 of 1: 4-hydroxy-3-methylbut-2-enyl diphosphate reductase, gene ispH (MS1749), UniProt Q65RQ4, EC 1.17.7.4
  isopentenyl diphosphate + 2 oxidized [2Fe-2S]-[ferredoxin] + H2O = (2E)-4-hydroxy-3-methylbut-2-enyl diphosphate + 2 reduced [2Fe-2S]-[ferredoxin] + 2 H(+) [RHEA:24488]
  dimethylallyl diphosphate + 2 oxidized [2Fe-2S]-[ferredoxin] + H2O = (2E)-4-hydroxy-3-methylbut-2-enyl diphosphate + 2 reduced [2Fe-2S]-[ferredoxin] + 2 H(+) [RHEA:24825]
  Cofactors: [4Fe-4S] cluster
  Function: Catalyzes the conversion of 1-hydroxy-2-methyl-2-(E)-butenyl 4-diphosphate (HMBPP) into a mixture of isopentenyl diphosphate (IPP) and dimethylallyl diphosphate (DMAPP). Acts in the terminal step of the DOXP/MEP pathway for isoprenoid precursor biosynthesis.
  Evidence for the pathway: by sequence model
